Caption: The binding of FGFs to the extracellular domain of FGFR induces dimerization of the receptor and phosphorylation of its intracellular C-terminal domain. The C-terminal phosphorylated tyrosine residues serve as anchors for adaptor proteins that, in turn, activate four distinct signaling cascades: RAS-RAF-MEK-MAPK, PI3K-AKT, JAK-STAT and PLCγ. The activation of these pathways ultimately promotes the expression of transcriptional profiles associated with cell proliferation, differentiation, migration, drug resistance and ERα signaling. TME: tumor microenvironment; HSPG: heparan sulfate proteoglycan; FGFs fibroblast growth factors; FGFR: fibroblast growth factor receptor; PLCγ: phospholipase Cγ; PIP2: phosphatidylinositol-4,5-biphosphate; DAG: diacylglicerol; IP3: inositol triphosphate; PKC: protein kinase C; FRS2α: FGFR substrate 2α; GRB2: growth factor receptor-bound 2; GAB1: GRB2-associated binding protein 1; SOS: son of sevenless; PI3K: phosphatidylinositol-4,5-bisphosphate 3-kinase; JAK: janus activated kinase; STAT: signal transducer and activator of transcription; ERα: estrogen receptor α.
Paper: FGFR signalling and endocrine resistance in breast cancer: Challenges for the clinical development of FGFR inhibitors. Alberto Servetto, et al. Biochim Biophys Acta Rev Cancer. ;1876(2):188595-188595. PMC10537726, F1
Pathway figure: FGFR signaling pathway in breast cancer
